ERG5 (SGD:S000004617)
Organism: Saccharomyces cerevisiae S288C
Type: Gene Ontology causal activity model

Annotated activities:
- ERG5 has C-22 sterol desaturase (NADPH) activity [direct assay: PMID 8543054]
- ERG5 acts in ergosterol biosynthetic process [direct assay: PMID 8543054]
Other statements:
- ERG5 (located in endoplasmic reticulum) [high throughput direct assay: PMID 26928762]